MNXR137749: iron (II) transport via ABC system

Reaction: H(+) [side 1] + ADP [side 1] + Fe [side 1] + phosphate [side 1] = ATP [side 1] + Fe [side 2] + H2O [side 1]
Mass and charge balanced. Transport between compartments.

The same reaction in each source database:
- ModelSEED rxn13831 (iron (II) transport via ABC system; FE2abc): H2O [inside] + ATP [inside] + Fe [outside] = ADP [inside] + Phosphate [inside] + Fe [inside] + H+ [inside]
